MNXR117127: (S)-hydroxynitrile lyase

Reaction: an aromatic aldehyde (MNXM5058) + hydrogen cyanide (MNXM727657) = an aromatic (S)-hydroxynitrile (MNXM726403)
Not balanced or not checked.
Compounds:
- an aromatic aldehyde (MNXM5058; chebi:33855), CHO*, charge 0, SMILES [*]C=O
- hydrogen cyanide (MNXM727657; chebi:18407), CHN, charge 0, SMILES [H]C#N
- an aromatic (S)-hydroxynitrile (MNXM726403; chebi:138306), C2H2NO*, charge 0, SMILES [*][C@H](O)C#N
EC numbers: 4.1.2.47 ((S)-hydroxynitrile lyase)

The same reaction in each source database:
- MetaCyc RXN-11732: an aromatic (S)-hydroxynitrile = hydrogen cyanide + an aromatic aldehyde
- Rhea 54660: an aromatic (S)-hydroxynitrile = an aromatic aldehyde + hydrogen cyanide
